Uncommon Terpenoids from Salvia Species: Chemistry, Biosynthesis and Biological Activities
Uncommon Terpenoids from Salvia Species: Chemistry, Biosynthesis and Biological Activities. Salar Hafez Ghoran, et al. Molecules. 2022 Feb;27(3):1128. PMC8838292, F1

Proposed biosynthetic pathway of 1–3.

Text mining of the figure suggests these Mus musculus genes: oh, H20, Och
